Pathway figure: miRNAs cause EMT-induced drug resistance
Paper: Revisiting Treatment Strategies: Addressing Epithelial-to-Mesenchymal Transition-Induced Resistance in Hepatocellular Carcinoma. Roghayeh Naserkhaki, et al. BME Front. 2025 Jun 24;6(NA). PMC12187357, F4
Candidate Homo sapiens genes, from OCR of the figure and alias matching: CXCL12, WNK3, CXCR4, PTEN, CDH1, EP300, CTNNB1, APC

Caption: miRNAs cause EMT-induced drug resistance. miRNAs may promote chemoresistance by directly targeting epithelial markers. Different miRNAs by affecting E-cadherin, PTEN, RAF kinase, and Wnt/β-catenin pathway can affect drug resistance driven by EMT
